Organism: Pseudomonas aeruginosa PAO1
Location: Cytoplasmic Membrane
General function: transmembrane transport

Gene Ontology
Process: transmembrane transport

Protein: hypothetical protein (PA2187)